CDC14/A/B... (cell division cycle 14 homologS)
Signalling relations curated in SPIKE. Organism: Homo sapiens.

- Family with members: CDC14B, CDC14A